Protein: Ripk3 (receptor-interacting serine-threonine kinase 3)
Species: Mus musculus
Database: PhosphoSitePlus regulatory sites
Protein type: EC 2.7.11.1; KINASE; Kinase, protein; Protein kinase, Ser/Thr (non-receptor); Protein kinase, TKL
UniProt: Q9QZL0

Modified sites with a known effect (8):
- K5 ubiquitylation: ___MSSVkLWPTGAS | function: molecular association, regulation | protein binding: RIPK1 (induced) | note: induces necroptosis-mediated cell death | PMID 25939025
- S165 phosphorylation: KLADFGLsTFQGGSQ | domain Pkinase | function: molecular association, regulation; enzymatic activity, inhibited; phosphorylation | process: apoptosis, induced; signaling pathway regulation | protein binding: RIPK1 (induced); FADD (induced); CASP8 (induced) | note: inhibits phosphorylation of RIPK3-S227, induces RIPK1/FADD/caspase-8 pathway | PMID 34029184
- T231 phosphorylation: EAELVDKtSLIRETV | domain Pkinase | function: molecular association, regulation; intracellular localization; protein conformation; phosphorylation | process: apoptosis, induced; apoptosis, inhibited | protein binding: MLKL (induced) | PMID 23612963; 24902902; 25459880; 31511692; 35648750
- S232 phosphorylation: AELVDKTsLIRETVC | domain Pkinase | function: activity, induced; molecular association, regulation; intracellular localization; protein conformation; enzymatic activity, induced; phosphorylation | process: apoptosis, induced; apoptosis, inhibited | protein binding: ZBP1 (induced); MLKL (induced) | PMID 23612963; 24902902; 25459880; 26283397; 27819681; 31511692; 33206046; 35580168; 35648750
- K264 ubiquitylation: TPGLEKLkELMIHCW | domain Pkinase | function: protein degradation | process: apoptosis, induced | note: induces necroptosis | PMID 26786097
- K359 ubiquitylation: PSGPVPGkCPERQAQ | process: apoptosis, inhibited | note: Loss of RIPK3-K359 ubiquitin modification prevents increased RIPK3-K469R killing activity,  RIPK3-K469ub can restrict cell death by preventing upstream ubiquitylation on K359 | PMID 35800780
- S369 phosphorylation: ERQAQDTsVGPATPA | function: protein stabilization; molecular association, regulation | process: apoptosis, induced | protein binding: FADD (induced) | note: prevents ripoptosome-mediated cleavage of RIPK3 | PMID 33870135
- K469 ubiquitylation: TTASSSAkYDQAQFG | function: activity, induced; ubiquitination | process: apoptosis, inhibited | note: Loss of RIPK3-K359 ubiquitin modification prevents increased RIPK3-K469R killing activity,  RIPK3-K469ub can restrict cell death by preventing upstream ubiquitylation on K359; activated RIPK3 transitions into a TX-100-insoluble compartmemt, RIPK3 K469 ubiquitylation to limit its cell death-inducing activity, Ripk3 K469R/K469R mice display a moderately reduced capacity to clear Salmonella infection | PMID 35800780
